Ornithine transcarbamoylase complex, argFII variant
Organism: Escherichia coli K-12
Complex Portal accession: CPX-5625
Assembly: Heterotrimer

Catalyzes the first reaction in the urea cycle, in which l-ornithine is carbamoylated via transfer of the carbamoyl group from carbamoyl phosphate (CP) to form citrulline. Required for arginine biosynthesis.

Properties: Trimeric structure with the active sites located at the interface between the protein monomers The trimer appears to be the smallest structural element that is stable, has enzyme activity and can build more complex enzyme assemblies. OTCase has a compulsory ordered mechanism with CP the first substrate to bind and phosphate the last product released. Zinc is an allosteric regulator of the substrate-bound enzyme and a competitive inhibitor of the free enzyme. Zinc-induced ornithine co-operativity is potentially caused by direct competition between L-ornithine and zinc for the same site. Some Enterobacteriaceae have two structural genes (argF and argI) for ornithine carbamoyltransferase. The two gene products interact to form a family of four functional isoenzymes, respectively designated FFF (CPX-5627), FFI (CPX-5626), FII (CPX-2625), and III (CPX-5624).

Gene Ontology: ornithine carbamoyltransferase activity (GO:0004585); arginine biosynthetic process via ornithine (GO:0042450); citrulline biosynthetic process (GO:0019240)

Components:
1. zinc(2+) (CHEBI:29105), 3 copies
2. argI (Ornithine carbamoyltransferase subunit I, UniProt P04391), 2 copies
3. argF (Ornithine carbamoyltransferase subunit F, UniProt P06960), 1 copy

EC: 2.1.3.3
Rhea reactions: RHEA:19513
Evidence: biological system reconstruction evidence based on paralogy evidence used in manual assertion (ECO:0005546)